Bglap (MGI:MGI:88156)
Organism: Mus musculus
Type: Gene Ontology causal activity model

Annotated activities:
- Bglap acts causally upstream of or within cellular response to BMP stimulus [direct assay: PMID 21324897]
Other statements:
- Bglap (located in cytoplasm) [direct assay: PMID 15030764]
- Bglap (located in extracellular region) [direct assay: PMID 21324897]